Compound: Myosin heavy chain
KEGG compound C02707

Properties:
- Formula: C5H8N2O3R2

Reactions:
- ATP + Myosin heavy chain <=> ADP + Myosin heavy-chain phosphate (R04023, EC 2.7.11.7)

Comment:
- Generic compound in reaction hierarchy

Cross-references:
- PubChem: 5670
